Relations of Homo sapiens S100A10 in Comparative Toxicogenomics Database, through Pathway Commons
Pathway Commons computed the links between genes from records about chemicals. Many just mean that two genes share a chemical or a treatment in the cited papers.

S100A10 has its expression controlled by FGF2 [PMID 37664457]; NOG [PMID 27188386].
S100A10 has its state changed by AQP7 [PMID 11972053, 32406909]; AQP9 [PMID 11972053, 19341753, 32406909]; AS3MT [PMID 28537708, 32406909]; CTSL [PMID 23968587, 32406909]; GSTO1 [PMID 16930657, 32406909]; OGA; PNP [PMID 12928150, 19248796, 32406909]; SLCO1B1 [PMID 16479312, 32406909].
S100A10 is affected by 1-chloro-2,4-dinitrobenzene [PMID 16314067]; 17beta-estradiol [PMID 23019147]; 2,2',4,4'-Tetrabromodiphenyl ether [PMID 31675489]; 2,3,7,8-tetrachlorodibenzodioxine [PMID 37788135]; 2,3-dimethoxynaphthalene-1,4-dione [PMID 37788135]; 2,4,6-tribromophenol [PMID 31675489]; 2,4-dibromophenyl 2,4,6-tribromophenyl ether [PMID 31675489]; 2-naphthylamine [PMID 18247414]; 3,3',5,5'-tetrabromobisphenol A [PMID 31675489]; 5-aza-2'-deoxycytidine [PMID 17330099, 17579622, 19151715, 23300844]; 5-fluorouracil [PMID 16557594]; ATP [PMID 29733962]; Arsenic Trioxide [PMID 15949261]; Bisphenol B [PMID 34186270]; CGP 52608 [PMID 28238834]; Enterolactone [PMID 19167446]; Miglitol [PMID 20667563]; Nicotine [PMID 18247414]; aflatoxin B1 [PMID 20106945, 27153756]; all-trans-retinoic acid [PMID 16788091, 23724009, 33167477]; arsenite(3-) [PMID 22959463, 32406909]; belinostat [PMID 26272509, 27188386]; benzene [PMID 20036648]; benzo[a]pyrene [PMID 18247414, 22228805, 27901495, 32234424]; benzo[a]pyrene diol epoxide I [PMID 20018196].
S100A10 is affected by bilirubin IXalpha [PMID 20196124]; bis(2-ethylhexyl) phthalate [PMID 19850644, 31163220]; bisphenol A [PMID 31675489, 37567409]; cadmium dichloride [PMID 25993096, 26472689]; caffeine [PMID 31195006]; calcitriol [PMID 21592394]; carbamazepine [PMID 25979313]; chloropicrin [PMID 26352163]; cisplatin [PMID 23300844]; copper(II) sulfate [PMID 18579281, 19549813]; coumestrol [PMID 19167446]; cyclosporin A [PMID 25562108]; cytarabine [PMID 21198554]; decabromodiphenyl ether [PMID 31675489]; dioxygen [PMID 26516004]; dorsomorphin [PMID 27188386]; doxorubicin [PMID 29803840, 30031762]; entinostat [PMID 26272509, 27188386]; enzyme inhibitor [PMID 23301498]; folic acid [PMID 17320366]; formaldehyde [PMID 20655997, 28937961]; isobutanol [PMID 29432896]; ivermectin [PMID 32959892]; lasalocid [PMID 37788135]; mercury dibromide [PMID 26272509, 27188386].
S100A10 is affected by methylmercury chloride [PMID 23179753, 26272509, 27188386, 28001369]; nickel sulfate [PMID 16314067]; ozone [PMID 35430440]; p-chloromercuribenzoic acid [PMID 27188386]; panobinostat [PMID 26272509, 27188386]; paracetamol [PMID 21420995, 33387578]; phenethyl isothiocyanate; phenobarbital [PMID 19159669, 23091169]; phenylmercury acetate [PMID 26272509, 27188386]; phenytoin [PMID 14741686]; progesterone [PMID 21795739, 23018184]; rotenone [PMID 28374803, 36586010]; sodium arsenite [PMID 12377979, 21297353, 25879800]; temozolomide [PMID 31758290]; testosterone [PMID 21592394]; thapsigargin [PMID 29453283]; trichostatin A [PMID 24935251, 26272509, 27188386]; tunicamycin [PMID 29453283]; urethane [PMID 28818685]; valproic acid [PMID 23179753, 24383497, 24535564, 24896083, 24935251, 26272509 and 2 more]; vorinostat [PMID 17330099, 26272509, 27188386].
S100A10 is in a complex with G3BP1; H3-3A; H3-3B; RORA.